Biosynthesis of type II polyketide products in Escherichia coli
Subsystem of Escherichia coli str. B substr. BL21(DE3) (BioModels MODEL2408040002), a genome-scale metabolic model of Escherichia coli. It holds 1 reaction and 2 genes.
The model assigns no subsystems; reactions are grouped by the KEGG pathway of their KEGG reaction, so a group may be only a fragment of its pathway.

reaction | equation | compartment | EC | gene rule | PMID
FMN reductase | FMN + H+ + NADH -> Reduced FMN + NAD+ | cytosol | 1.5.1.-, 1.5.1.36, 1.5.1.39, 1.5.1.41, 1.5.1.42 | ssuE [ECD_00941] or fre [ECD_03735] | -